NMD5 (SGD:S000003893)
GO-CAM causal activity model. Organism: Saccharomyces cerevisiae S288C.

Annotated activities:
- NMD5 acts in protein import into nucleus [mutant phenotype: PMID 9755161]
- NMD5 has nuclear import signal receptor activity [direct assay: PMID 9852143]
Other statements:
- NMD5 (located in cytoplasm) [direct assay: PMID 9852143]
- NMD5 (located in nuclear periphery) [high throughput direct assay: PMID 22842922]
- NMD5 (located in nucleus) [direct assay: PMID 9852143]